A KEGG ortholog group

Reactions catalysed
- UDP-4-dehydro-6-deoxy-D-glucose <=> UDP-4-keto-rhamnose (R08704)
- UDP-4-keto-rhamnose + NADPH + H+ <=> UDP-L-rhamnose + NADP+ (R08705)
- dTDP-L-rhamnose + NADP+ <=> dTDP-4-oxo-6-deoxy-D-glucose + NADPH + H+ (R08935)

Pathways
- Polyketide sugar unit biosynthesis (map00523)
- O-Antigen nucleotide sugar biosynthesis (map00541)
- Metabolic pathways (map01100)
- Biosynthesis of secondary metabolites (map01110)
- Biosynthesis of nucleotide sugars (map01250)

Modules
- UDP-L-Rha biosynthesis, UDP-Glc => UDP-L-Rha (M01021)

This ortholog is 3,5-epimerase/4-reductase.
KEGG ortholog K12451
Symbol: UER1
EC: 5.1.3.-, 1.1.1.-

Genes in model organisms
- Arabidopsis thaliana (thale cress): NRS/ER
- Oryza sativa japonica (Japanese rice): 9267465

References
- Oka T et al. Functional analysis of Arabidopsis thaliana RHM2/MUM4, a multidomain protein involved in UDP-D-glucose to UDP-L-rhamnose conversion. J Biol Chem 282:5389-403 (2007) doi:10.1074/jbc.M610196200
- Pang CY et al. Comparative proteomics indicates that biosynthesis of pectic precursors is important for cotton fiber and Arabidopsis root hair elongation. Mol Cell Proteomics 9:2019-33 (2010) doi:10.1074/mcp.M110.000349
